Yiqi–Wenyang–Tiaoshen Decoction Reduces Cisplatin‐Induced Acute Kidney Injury in Rats Through Autophagy and Apoptosis Signaling Pathways Based on Network Pharmacology and Experimental Validation
Yiqi–Wenyang–Tiaoshen Decoction Reduces Cisplatin‐Induced Acute Kidney Injury in Rats Through Autophagy and Apoptosis Signaling Pathways Based on Network Pharmacology and Experimental Validation. Yunqi Bai, et al. Mediators Inflamm. 2026;2026(NA). PMC13159095, F14

Modulating the autophagy and apoptosis signaling pathway of YWT against cisplatin‐induced AKI

Candidate Homo sapiens genes, from OCR of the figure and alias matching: FAS, DAXX, BAX
